Relations of Homo sapiens TBX5 in Comparative Toxicogenomics Database, through Pathway Commons
This database curates links between chemicals and genes. Its gene-to-gene pairs are inferred by rule, often only because both genes are linked to the same chemical, so the cited papers may not show a direct effect.

TBX5 is affected by 4,4'-sulfonyldiphenol [PMID 31601247]; CGP 52608 [PMID 28238834]; Resveratrol [PMID 23557933]; aflatoxin B1 [PMID 27153756, 30157460]; arsenite(3-) [PMID 23974009]; benzo[a]pyrene [PMID 27901495]; bis(2-ethylhexyl) phthalate [PMID 31163220]; bisphenol A [PMID 29275510, 30951980, 31601247]; bisphenol F [PMID 31601247]; crocidolite asbestos [PMID 17331233]; doxorubicin [PMID 29803840]; fonofos [PMID 22847954]; formaldehyde [PMID 27905399]; fulvestrant [PMID 31601247]; parathion [PMID 22847954]; sodium arsenite [PMID 28589171]; sunitinib [PMID 31533062]; terbufos [PMID 22847954].
TBX5 is in a complex with RORA.